References for The FAM134 Reticulon Protein (FAM134) Family (TC 9.B.362)
============================================================

Cai, M., J. Chen, C. Yu, L. Xi, Q. Jiang, Y. Wang, and X. Wang. (2019). FAM134B promotes adipogenesis by increasing vesicular activity in porcine and 3T3-L1 adipocytes. Biol Chem 400: 523-532.
Chiramel, A.I., J.D. Dougherty, V. Nair, S.J. Robertson, and S.M. Best. (2016). FAM134B, the Selective Autophagy Receptor for Endoplasmic Reticulum Turnover, Inhibits Replication of Ebola Virus Strains Makona and Mayinga. J Infect Dis 214: S319-S325.
Khaminets, A., T. Heinrich, M. Mari, P. Grumati, A.K. Huebner, M. Akutsu, L. Liebmann, A. Stolz, S. Nietzsche, N. Koch, M. Mauthe, I. Katona, B. Qualmann, J. Weis, F. Reggiori, I. Kurth, C.A. Hübner, and I. Dikic. (2015). Regulation of endoplasmic reticulum turnover by selective autophagy. Nature 522: 354-358.
Yang, Y. and D.J. Klionsky. (2020). A novel reticulophagy receptor, Epr1: a bridge between the phagophore protein Atg8 and ER transmembrane VAP proteins. Autophagy 1-2. [Epub: Ahead of Print]